Indigo Carmine
Drosophila melanogaster, Comparative Toxicogenomics Database, MeSH D007203

Effects on cell and tissue processes:
- Indigo Carmine inhibits the reaction [Hydrogen Peroxide results in decreased determination of adult lifespan] (PMID 31137639)
